capsular polysaccharide biosynthetic gene cluster from Klebsiella pneumoniae subsp. ozaenae (MIBiG BGC0000728)

Organism: Klebsiella pneumoniae subsp. ozaenae (NCBI taxon 574)
Biosynthetic class: saccharide
Locus: AB289645.1
Annotation: completeness unknown, quality questionable.

Compounds
- capsular polysaccharide: C36H60O32, 1004.3068 Da; SMILES C(C1C(C(C(C(O1)OC2C(C(OC(C2OC3C(C(C(C(O3)C(=O)O)OC4C(C(C(C(O4)CO)O)O)O)O)O)OC5C(OC(C(C5O)O)OCC6C(C(C(C(O6)O)O)O)O)CO)CO)O)O)O)O)O; bioactivity: extracelluar capsule; database ids pubchem:3083199

Genes, in cluster order
- galF (BAF46977.1; 298 aa, + strand): UDP-glucose pyrophosphorylase. predicted role: biosynthetic, additional; domains NTP_transf_3
- acidPPc (BAF46978.1; 209 aa, + strand): acid phosphatase homologue
- wzi (BAF46979.1; 477 aa, + strand): surface assembly of capsule
- wza (BAF46980.1; 377 aa, + strand): multimeric putative translocation channel. predicted role: transport; domains Poly_export
- wzb (BAF46981.1; 144 aa, + strand): protein tyrosine phosphatase
- wzc (BAF46982.1; 717 aa, + strand): putative transmembrane protein. predicted role: biosynthetic, additional
- wzy (BAF46983.1; 403 aa, + strand): polymerase
- wzx (BAF46984.1; 480 aa, + strand): flippase. predicted role: biosynthetic, additional; domains Polysacc_synt
- BAF46985.1 (380 aa, + strand): putative pyruvyl transferase
- BAF46986.1 (284 aa, + strand): hypothetical protein
- BAF46987.1 (182 aa, + strand): putative acetyltransferase
- BAF46988.1 (323 aa, + strand): putative glycosyltransferase
- BAF46989.1 (148 aa, + strand): putative glycosyltransferase
- BAF46990.1 (164 aa, + strand): putative glycosyltransferase. predicted role: biosynthetic, additional; domains Glyco_tran_28_C
- rfbp (BAF46991.1; 467 aa, + strand): glycosyltransferase. predicted role: biosynthetic, additional; domains Bac_transf
- gnd (BAF46992.1; 468 aa, + strand): 6-phosphogluconate dehydrogenase. predicted role: biosynthetic, additional

References: PMID 17599305